NRXN2: pathway-derived functional interactions
Reactome functional interaction network. Organism: Homo sapiens.

- NRXN2 is functionally linked, without direction, to [same complex, shared input] APBA1, APBA3, CASK, DBNL, DLG2, DLG3, DLG4, DLGAP1, DLGAP2, DLGAP3, DLGAP4, EPB41, EPB41L2, EPB41L3, EPB41L5, GRM1, GRM5, HOMER1, HOMER2, HOMER3, LIN7A, LIN7B, LIN7C, NLGN1, NLGN2, NLGN3, NLGN4X, NLGN4Y, SHANK1, SHANK2, SHANK3, STX1A, STXBP1, SYT10, SYT12, SYT2, SYT7, SYT9.